Glycine biosynthesis in Crocosphaera subtropica (strain ATCC 51142 / BH68) (Cyanothece sp. (strain ATCC 51142))

Class: Amino-acid biosynthesis

Sub-pathway: glycine from L-serine
Step 1 of 1: Serine hydroxymethyltransferase, gene glyA (cce_3951), UniProt B1WPY4, EC 2.1.2.1
  (6R)-5,10-methylene-5,6,7,8-tetrahydrofolate + glycine + H2O = (6S)-5,6,7,8-tetrahydrofolate + L-serine [RHEA:15481]
  Cofactors: pyridoxal 5'-phosphate
  Location: Cytoplasm
  Function: Catalyzes the reversible interconversion of serine and glycine with tetrahydrofolate (THF) serving as the one-carbon carrier. This reaction serves as the major source of one-carbon groups required for the biosynthesis of purines, thymidylate, methionine, and other important biomolecules. Also exhibits THF-independent aldolase activity toward beta-hydroxyamino acids, producing glycine and aldehydes, via a retro-aldol mechanism.
  Evidence for the pathway: by sequence model
